Pathway: selenocysteinyl-tRNA(Sec) biosynthesis
Organism: Francisella philomiragia subsp. philomiragia (strain ATCC 25017 / CCUG 19701 / FSC 153 / O#319-036)

Class: Aminoacyl-tRNA biosynthesis

Sub-pathway: L-seryl-tRNA(Sec) from L-serine and tRNA(Sec)
Step 1 of 1: Serine--tRNA ligase, gene serS (Fphi_0173), UniProt B0TYM9, EC 6.1.1.11
  tRNA(Ser) + L-serine + ATP = L-seryl-tRNA(Ser) + AMP + diphosphate + H(+) [RHEA:12292]
  tRNA(Sec) + L-serine + ATP = L-seryl-tRNA(Sec) + AMP + diphosphate + H(+) [RHEA:42580]
  Location: Cytoplasm
  Evidence for the pathway: by sequence model
